Organisms with evidence: Escherichia coli str. K-12 substr. MG1655, Saccharopolyspora spinosa, Haloferax volcanii, Streptomyces antibioticus, Saccharopolyspora erythraea NRRL 2338, Escherichia coli, Streptomyces sp. KCTC 0041BP, Aneurinibacillus thermoaerophilus, Streptomyces venezuelae, Actinoalloteichus caeruleus, Streptomyces argillaceus, Streptomyces ravidus, Streptomyces fradiae, Streptomyces peucetius subsp. caesius, Sulfurisphaera tokodaii, Micromonospora megalomicea, Streptomyces venezuelae ATCC 10712, Escherichia coli O7:K1
Source: MetaCyc
The source copy stores no step order; order and directions below are inferred from shared metabolites.

Steps:
1. dTTP + α-D-glucopyranose 1-phosphate + H+ => dTDP-α-D-glucose + diphosphate (EC 2.7.7.24)
   enzyme: dTDP-glucose pyrophosphorylase [Escherichia coli], encoded by rffH (b3789); located in cytosol
   enzyme: glucose-1-phosphate thymidylyltransferase [Saccharopolyspora spinosa], encoded by gtt (Q93EK1)
   enzyme: glucose-1-phosphate thymidylyltransferase [Haloferax volcanii], encoded by agl11 (HVO_2057)
   enzyme: glucose-1-phosphate thymidylyltransferase [Streptomyces antibioticus], encoded by oleS (Q9RR29)
   enzyme: glucose-1-phosphate thymidylyltransferase [Saccharopolyspora erythraea], encoded by rfbA (A4FPS2)
   enzyme: glucose-1-phosphate thymidylyltransferase [Escherichia coli], encoded by rmlA (Q6E7F3)
   enzyme: glucose-1-phosphate thymidylyltransferase [Streptomyces sp. KCTC 0041BP], encoded by gerD (Q331R2)
   enzyme: glucose-1-phosphate thymidylyltransferase [Aneurinibacillus thermoaerophilus], encoded by rmlA (Q6T1W3)
   enzyme: glucose-1-phosphate thymidylyltransferase [Streptomyces venezuelae], encoded by desIII (Q9ZGH2), jadQ
   enzyme: glucose-1-phosphate thymidylyltransferase [Actinoalloteichus caeruleus], encoded by novV (Q9L9E6)
   enzyme: dTDP-glucose pyrophosphorylase [Escherichia coli], encoded by rfbA (b2039); cofactors: Mg2+; inhibited by UDP-D-glucose (competitive), diphosphate, dTDP-β-L-rhamnose, dTDP-α-D-glucose; located in cytosol
   enzyme: glucose-1-phosphate thymidylyltransferase, gene not recorded
   enzyme: glucose-1-phosphate thymidylyltransferase [Streptomyces argillaceus], encoded by mtmD (Q194R4)
   enzyme: glucose-1-phosphate thymidylyltransferase [Streptomyces ravidus], encoded by ravd (D1H0J0)
   enzyme: glucose-1-phosphate thymidylyltransferase [Streptomyces fradiae], encoded by tylA1 (Q54143)
   enzyme: glucose-1-phosphate thymidylyltransferase [Streptomyces peucetius subsp. caesius], encoded by dnmL (C6K8M0)
   enzyme: glucose-1-phosphate thymidylyltransferase [Sulfolobus tokodaii], encoded by ST0452 (STK_04520); cofactors: Mg2+
   enzyme: glucose-1-phosphate thymidylyltransferase [Micromonospora megalomicea], encoded by megL
2. dTDP-α-D-glucose => H2O + dTDP-4-dehydro-6-deoxy-α-D-glucopyranose (EC 4.2.1.46)
   enzyme: dTDP-glucose 4,6-dehydratase [Streptomyces sp. KCTC 0041BP], encoded by gerE (Q331R3); cofactors: NAD+
   enzyme: dTDP-glucose 4,6-dehydratase [Escherichia coli], encoded by rmlB (Q6E7F4)
   enzyme: dTDP-glucose 4,6-dehydratase [Aneurinibacillus thermoaerophilus], encoded by rmlB (Q6T1W2)
   enzyme: dTDP-glucose 4,6-dehydratase [Streptomyces venezuelae], encoded by desIV (Q9ZGH3), jadT (Q939Q5)
   enzyme: dTDP-glucose 4,6-dehydratase [Actinoalloteichus caeruleus], encoded by novT (Q9L9E8)
   enzyme: dTDP-glucose 4,6-dehydratase, gene not recorded
   enzyme: dTDP-glucose 4,6-dehydratase [Streptomyces fradiae], encoded by tylA2 (Q54144)
   enzyme: dTDP-glucose 4,6-dehydratase [Escherichia coli], encoded by rfbB (b2041); cofactors: NAD+; inhibited by R'C(R)SH, dTDP-6-deoxy-α-D-glucose (competitive); located in cytosol
   enzyme: dTDP-glucose 4,6-dehydratase [Streptomyces argillaceus], encoded by mtmE (Q194R3)
   enzyme: dTDP-D-glucose 4,6-dehydratase [Streptomyces peucetius subsp. caesius], encoded by dnmM (Q9R5L1); cofactors: NAD+
   enzyme: dTDP-glucose 4,6-dehydratase [Streptomyces ravidus], encoded by ravE (D1H0J1); cofactors: NAD+
   enzyme: dTDP-glucose 4,6-dehydratase [Streptomyces antibioticus], encoded by oleE (Q9RR28)
   enzyme: dTDP-glucose-4,6-dehydratase [Haloferax volcanii], encoded by agl12 (HVO_2059)
   enzyme: dTDP-glucose 4,6-dehydratase [Saccharopolyspora erythraea], encoded by gdh (Q54116); cofactors: NAD+; inhibited by dTTP (competitive), dTDP (competitive)
   enzyme: dTDP-glucose 4,6-dehydratase [Escherichia coli], encoded by rffG (b3788); cofactors: NAD+; located in cytosol
   enzyme: dTDP-glucose 4,6-dehydratase [Saccharopolyspora spinosa], encoded by gdh (Q93EK0); activated by NAD+
   enzyme: dTDP-glucose 4,6-dehydratase [Micromonospora megalomicea], encoded by megM
3. dTDP-4-dehydro-6-deoxy-α-D-glucopyranose + L-glutamate <=> dTDP-viosamine + 2-oxoglutarate (EC 2.6.1.33)
   enzyme: dTDP-4-amino-4,6-dideoxy-D-glucose transaminase [Streptomyces venezuelae], encoded by desI (Q9ZGH0); cofactors: pyridoxal 5'-phosphate
   enzyme: dTDP-4-amino-4,6-dideoxy-D-glucose transaminase [Saccharopolyspora erythraea], encoded by eryCIV (A4F7N3)
   enzyme: dTDP-4-amino-4,6-dideoxy-D-glucose transaminase [Escherichia coli O7:K1], encoded by vioA (Q9XCW4); cofactors: pyridoxal 5'-phosphate; inhibited by Co2+
4. acetyl-CoA + dTDP-viosamine => coenzyme A + dTDP-N-acetylviosamine + H+ (EC 2.3.1.209)
   enzyme: dTDP-4-amino-4,6-dideoxy-D-glucose acetyltransferase [Escherichia coli O7:K1], encoded by vioB (Q9XCW3); inhibited by Fe2+

Genes (35): rffH, gtt, agl11, oleS, rfbA, rmlA, gerD, desIII, novV, mtmD, ravd, tylA1, dnmL, ST0452, megL, jadQ, gerE, rmlB, desIV, novT, tylA2, rfbB, jadT, mtmE, dnmM, ravE, oleE, agl12, gdh, rffG, megM, desI, eryCIV, vioA, vioB

The pathway described above is: dTDP-N-acetylviosamine biosynthesis

Identifier: PWY-7316
Synonyms: dTDP-4-acetamido-4,6-dideoxy-α-D-glucose biosynthesis
Pathway class: dTDP-sugar Biosynthesis
Part of: superpathway of dTDP-glucose-derived O-antigen building blocks biosynthesis
Expected taxonomic range: Bacteria
Key reactions: dTDP-4-amino-4,6-dideoxy-D-glucose acetyltransferase
